malonyl-[acyl-carrier protein]-methyl-ester:malonyl-[acyl-carrier protein] C-acyltransferase
KEGG reaction R10115

[Equation]
Malonyl-[acp] methyl ester + Malonyl-[acyl-carrier protein] <=> 3-Ketoglutaryl-[acp] methyl ester + CO2 + Acyl-carrier protein

[Compounds]
CO2 (C00011, CO2)
Acyl-carrier protein (C00229, HSR)
Malonyl-[acyl-carrier protein] (C01209, C3H3O3SR)
Malonyl-[acp] methyl ester (C19673, C4H5O3SR)
3-Ketoglutaryl-[acp] methyl ester (C20372, C6H7O4SR)

[Substrate-product pairs]
Acyl-carrier protein / Malonyl-[acp] methyl ester (RC00039)
Malonyl-[acp] methyl ester / 3-Ketoglutaryl-[acp] methyl ester (RC02728)
Malonyl-[acyl-carrier protein] / 3-Ketoglutaryl-[acp] methyl ester (RC02888)

[Pathways]
Biotin metabolism (map00780)
Metabolic pathways (map01100)
Biosynthesis of cofactors (map01240)

[Modules]
Pimeloyl-ACP biosynthesis, BioC-BioH pathway, malonyl-ACP => pimeloyl-ACP (M00572)

[Enzymes]
beta-ketoacyl-[acyl-carrier-protein] synthase II (EC 2.3.1.179)
beta-ketoacyl-[acyl-carrier-protein] synthase I (EC 2.3.1.41)

[Orthologs]
3-oxoacyl-[acyl-carrier-protein] synthase I (fabB, K00647): E. coli fabB
3-oxoacyl-[acyl-carrier-protein] synthase II (fabF, OXSM, K09458): human OXSM; budding yeast CEM1; Arabidopsis FAB1, AT2G04540, KASI; E. coli fabF

[References]
Lin S and Cronan JE. The BioC O-methyltransferase catalyzes methyl esterification of malonyl-acyl carrier protein, an essential step in biotin synthesis. J Biol Chem 287:37010-20 (2012) PMID:22965231
